Pathway figure: Mechanisms of action for LINGO-1 and speculative AMIGO3 signaling in oligodendroglia.(A) LINGO-1 is able to bind to ErbB2 and prevent its translocation to the lipid rafts on oligodendroglial membranes
Paper: LINGO-1 and AMIGO3, potential therapeutic targets for neurological and dysmyelinating disorders?. Simon Foale, et al. Neural Regen Res. 2017 Aug;12(8):1247-1251. PMC5607814, Figure 2
Text mining of the figure suggests these Homo sapiens genes: LINGO1, ERBB2, AMIGO3, EGFR, MTOR

Caption: Potential mechanisms of action for LINGO-1 and speculative AMIGO3 signaling in oligodendroglia.(A) LINGO-1 is able to bind to ErbB2 and prevent its translocation to the lipid rafts on oligodendroglial membranes. When ErbB2 reaches the lipid rafts, it is phosphorylated by local kinases and phosphatases. It is not clear how ErbB2 is then able to transduce its downstream effects but phosphorylated ErbB2 induces OPC differentiation (Mi et al., 2013; Lee et al., 2014). As such, LINGO-1 is observed to prevent ErbB2 from activating and thus inhibits OPC differentiation. (B) Little is known about the role of the actin severing and capping protein, gelsolin, in OPC differentiation, however activated gelsolin is correlated with increased OPC differentiation both in vivo and in vitro. This is likely due to the alteration in actin filament. However, it is possible that further protein signaling could be transducing the effects. LINGO-1 is able to bind to and directly inhibit gelsolin, thereby preventing the maturation signaling (Shao et al., 2017). (C) A further possible mechanism seen largely in dopaminergic neurons but also in oligodendroglia, is through the PI3K/AKT/m-TOR signaling pathway. LINGO-1 directly inhibits EGFR signaling, preventing the activation of intracellular PI3K (Inoue et al., 2007). Without PI3k activation, PIP2 cannot be further phosphorylated to its active form and as such, AKT and m-TOR remain inactive. Both activated AKT and m-TOR have been shown to encourage OPC survival and differentiation therefore highlighting that LINGO-1 can act to prevent OPC differentiation (Dienstmann et al., 2014). Although the ability of AMIGO3 to signal via these pathways has not been explored, the homologous structures of LINGO-1 and AMIGO3, and the fact that the proteins can replace one another in the NgR1 receptor complex, suggest it is highly likely that AMIGO3 functions through these cascades. AMIGO3: Amphoterin-induced gene and open reading frame-3; EGFR: epidermal growth factor receptor; ErbB2: epidermal growth factor receptor 2; LINGO-1: LRR and immunoglobulin-like domain-containing protein 1; m-TOR: mechanistic target of rapamycin; NgR1: neurite outgrowth inhibitor-66 receptor 1; OPC: oligodendrocyte precursor cell; PI3K: phosphoinositide 3-kinase; PIP2: phosphatidylinositol 4,5-bisphosphate.
